MNXR198854: 3-Methoxy-4-hydroxyphenylglycolaldehyde:NAD+ oxidoreductase

Reaction: NADH (MNXM10) + vanillylmandelate (MNXM1371259) + 2 H(+) (MNXM1) = 3-methoxy-4-hydroxyphenylglycolaldehyde (MNXM730543) + NAD(+) (MNXM8) + H2O (WATER)
Mass and charge balanced.
EC numbers: 1.2.1.3 (aldehyde dehydrogenase (NAD(+))); 1.2.1.5 (aldehyde dehydrogenase [NAD(P)(+)])

The same reaction in each source database:
- MetaCyc RXN-10917: 3-methoxy-4-hydroxyphenylglycolaldehyde + NAD+ + H2O => vanillylmandelate + NADH + 2 H+
- ModelSEED rxn03343 (3-Methoxy-4-hydroxyphenylglycolaldehyde:NAD+ oxidoreductase; 3-methoxy-4-hydroxyphenylglycolaldehyde dehydrogenase; R04891): H2O + NAD + 3-Methoxy-4-hydroxyphenylglycolaldehyde = NADH + 2 H+ + Vanillylmandelic acid
